N-methylthiourea
Mus musculus, Comparative Toxicogenomics Database, MeSH C002267

Effects on cell and tissue processes:
- N-methylthiourea results in increased positive regulation of cytosolic calcium ion concentration, in Olfactory Pathways, Ganglia, Sensory, Neurons (PMID 29347925)
- N-methylthiourea results in increased positive regulation of sensory perception of bitter taste (PMID 29347925)
